Relations of Homo sapiens FRK in PhosphoSitePlus, through Pathway Commons

FRK changes the state of PTEN [PMID 19345329].
FRK controls phosphorylation of BRCA1 [PMID 29156836]; PTEN [PMID 19345329]; YAP1 [PMID 18280240, 18701449, 20190765, 20562096, 21983960, 23852372 and 14 more].